coroxon
Rattus norvegicus, Comparative Toxicogenomics Database, MeSH C007130

Coroxon analog results in decreased activity of protein:
- Ache, Bche (PMID 33497710)

Effects on cell and tissue processes:
- coroxon analog results in decreased carboxylesterase activity, in Serum (PMID 33497710)
- coroxon analog results in decreased carboxylesterase activity, in Liver (PMID 33497710)
